RHEA:73363: beta-alanyl-[peptidyl-carrier protein] + dopamine = beta-alanyl-dopamine + holo-[peptidyl-carrier protein] + H(+)

Participants:
- beta-alanyl-[peptidyl-carrier protein]: GENERIC:18218; reactive part O-[S-(beta-alanyl)pantetheine-4'-phosphoryl]-L-serine residue (CHEBI:192796)
- dopamine [dopaminium(1+)]: CHEBI:59905; formula C8H12NO2, charge 1; SMILES [NH3+]CCc1ccc(O)c(O)c1
- beta-alanyl-dopamine [N‐β‐alanyldopamine(1+)]: CHEBI:192799; formula C11H17N2O3, charge 1; SMILES [NH3+]CCC(=O)NCCc1ccc(O)c(O)c1
- holo-[peptidyl-carrier protein]: GENERIC:11480; reactive part O-(pantetheine-4'-phosphoryl)-L-serine residue (CHEBI:64479)
- H(+) [hydron]: CHEBI:15378; formula H, charge 1; SMILES [H+]
Reaction SMILES (left to right): *N[C@@H](COP(=O)([O-])OCC(C)(C)[C@@H](O)C(=O)NCCC(=O)NCCSC(=O)CC[NH3+])C(*)=O.[NH3+]CCC1=CC=C(O)C(O)=C1>>[NH3+]CCC(=O)NCCC1=CC(O)=C(O)C=C1.*N[C@@H](COP(=O)([O-])OCC(C)(C)[C@@H](O)C(=O)NCCC(=O)NCCS)C(*)=O.[H+]
Status: approved, chemically balanced.
Comment: RHEA:73363 part of RHEA:73359

Enzymes curated in Swiss-Prot (1 proteins, 1 organisms):
- Drosophila melanogaster (Fruit fly): e, Beta-alanyl-bioamine nonribosomal peptide synthetase ebony (Q9VDC6; experimental; PMID:30705105)

Literature: PMID:30705105, PMID:12900414
